PRAME: pathway-derived functional interactions
Reactome functional interaction network. Organism: Homo sapiens.

- PRAME is acted on by [expression control] ATF3, BCL3, BCLAF1, CTCF, ELF1, EP300, ETS1, FOSL1, FOXA1, FOXA2, GATA2, HDAC2, IRF1, JUN, MYC, NR2C2, RAD21, SIN3A, SIRT6, SIX5, SMARCA4, SPI1, STAT1, TAF1, TAF7, TRIM28, ZBTB33, ZBTB7A.